Ortholog: geranyl-CoA carboxylase alpha subunit
KEGG ortholog K13777
Symbol: atuF
EC: 6.4.1.5

## Reactions catalysed
  ATP + Geranoyl-CoA + HCO3- <=> ADP + Orthophosphate + 3-(4-Methylpent-3-en-1-yl)pent-2-enedioyl-CoA (R03494)

## Pathways
  Pinene, camphor and geraniol degradation (map00907)
  Microbial metabolism in diverse environments (map01120)

## Functional classification
  Enzymes > 6. Ligases > 6.4  Forming carbon-carbon bonds > 6.4.1  Ligases that form carbon-carbon bonds (only sub-subclass identified to date) > 6.4.1.5  geranoyl-CoA carboxylase

## Genes in model organisms
  Pseudomonas aeruginosa PAO1: atuF

## Cross-references
  COG: COG4770
  GO: 0047925

## References
  Forster-Fromme K et al. Identification of genes and proteins necessary for catabolism of acyclic terpenes and leucine/isovalerate in Pseudomonas aeruginosa. Appl Environ Microbiol 72:4819-28 (2006) PMID:16820476
